Interfering with interferons: targeting the JAK-STAT pathway in complications of systemic juvenile idiopathic arthritis (SJIA)
Interfering with interferons: targeting the JAK-STAT pathway in complications of systemic juvenile idiopathic arthritis (SJIA). Emely L Verweyen, et al. Rheumatology (Oxford). 2022 Mar;61(3):926-935. PMC9123899, F2

IFN crosstalk and signalling pathway modulation(A) Type I and II IFNs modulate the immune response by epigenomic changes. IFN-γ inhibits the anti-inflammatory response of IL-10 by interfering with STAT3 signalling. IFNα/β signalling via IFNAR and DAMPs/PAMPs signalling via TLRs can work together to induce transcriptional regulation of IL-18. (B) IFNα/β downregulates IL-1α/β by upregulation of IL-10, IL1RA and the decoy IL-1R2 receptor. IL-1 suppresses IFNα/β production via Prostaglandin E2 (PGE2) upregulation. Anakinra/Canakinumab, which blocks IL-1 signalling, can thus promote increased IFNα/β levels.

Automatic matches of the figure's words to Homo sapiens gene names (unchecked): IFNG, STAT3, IL1R2, IL1B
